Pyridoxal 5'-phosphate salvage in Vibrio atlanticus (strain LGP32) (Vibrio splendidus (strain Mel32))

Class: Cofactor metabolism

Sub-pathway: pyridoxal 5'-phosphate from pyridoxamine 5'-phosphate
Step 1 of 1: Pyridoxine/pyridoxamine 5'-phosphate oxidase, gene pdxH (VS_II0011), UniProt B7VPY4, EC 1.4.3.5
  pyridoxamine 5'-phosphate + O2 + H2O = pyridoxal 5'-phosphate + H2O2 + NH4(+) [RHEA:15817]
  pyridoxine 5'-phosphate + O2 = pyridoxal 5'-phosphate + H2O2 [RHEA:15149]
  Cofactors: FMN
  Evidence for the pathway: by sequence model

Sub-pathway: pyridoxal 5'-phosphate from pyridoxine 5'-phosphate
Step 1 of 1: Pyridoxine/pyridoxamine 5'-phosphate oxidase, gene pdxH (VS_II0011), UniProt B7VPY4, EC 1.4.3.5
  pyridoxamine 5'-phosphate + O2 + H2O = pyridoxal 5'-phosphate + H2O2 + NH4(+) [RHEA:15817]
  pyridoxine 5'-phosphate + O2 = pyridoxal 5'-phosphate + H2O2 [RHEA:15149]
  Cofactors: FMN
  Function: Catalyzes the oxidation of either pyridoxine 5'-phosphate (PNP) or pyridoxamine 5'-phosphate (PMP) into pyridoxal 5'-phosphate (PLP).
  Evidence for the pathway: by sequence model
